Pathway figure: KEGG enrichment graph: miRNA-4534 is involved in the FOXO signaling pathway
Paper: Urinary Exosomal MiRNA-4534 as a Novel Diagnostic Biomarker for Diabetic Kidney Disease. Yanyan Zhao, et al. Front Endocrinol (Lausanne). 2020;11:590. PMC7484971, F8
Text mining of the figure suggests these Homo sapiens genes: SMAD4, SMAD3, NLK, SKP2, MDM2, BNIP3, ATG12, PTEN, INSR, ATM, USP7, GOPC, STAT3, CDK2, IL10, REL, IL7R, KLF2, EGF, EGFR
